EC 3.6.4.1: myosin ATPase (BRENDA)
Reaction: ATP + H2O = ADP + phosphate
Class: Hydrolases > Acting on acid anhydrides > Acting on acid anhydrides to facilitate cellular and subcellular movement
Synonyms: actin activated myosin ATPase, actin-stimulated myosin ATPase, actomyosin, actomyosin 1b ATPase, actomyosin ATPase, actomyosin-ATPase, matpase, myofibril ATPase, myosin, myosin 2, myosin 2 motor domain, myosin ATPase, myosin II ATPase, myosin Mg-ATPase, myosin S1 ATPase, myosin-2, myosin-2 ATPase, myosin-ATPase, natural actomyosin, NMIIB, S1-myosin ATPase